Reaction: 2 a reduced ferredoxin [iron-sulfur] cluster (MNXM169) + 3 H(+) (MNXM1) + 2-phenylacetate (MNXM737265) = 2 an oxidized ferredoxin [iron-sulfur] cluster (MNXM178) + 2-phenylacetaldehyde (MNXM473) + H2O (WATER)
Mass and charge balanced.

The same reaction in each source database:
- MetaCyc: phenylacetaldehyde + H2O + 2 an oxidized ferredoxin [iron-sulfur] cluster => phenylacetate + 2 a reduced ferredoxin [iron-sulfur] cluster + 3 H+

Names: aldehyde ferredoxin oxidoreductase
EC numbers: 1.2.7.5 (aldehyde ferredoxin oxidoreductase)
Source identifiers: MetaCyc RXN-23192
MetaNetX MNXR199865
